Resveratrol (part 1 of 38)
Homo sapiens, Comparative Toxicogenomics Database, MeSH D000077185

Resveratrol results in increased expression of mRNA:
- APOC1, ATP9B, BCL2A1, BMP4, BST2, C1orf116, C3, C4BPB, CAPG, CARD16, CASP1, CCL26, CDH23, CDKN2B, CHGB, CTHRC1, CXCL2, CYB5R2, DDB2, DGKA, DMKN, EDN2, FBLN5, FDXR, GJB2, H19, HHIP, HR, IFI30, IL6, ITGB2, JUP, KCNN4, KRT15, LINC00460, LINC01588, LRP1, MARK2, MCAM, MITF, MR1, OASL, PGF, PRODH2, PTGES, PYROXD2, RFTN1, S100P, SEMA3B, SERPINA1, SNX18, SNX5, SPANXD, STARD4, SULF2, TBC1D2, TDO2, THRB, TIMP4, TJP3, TM4SF5, TMT1A, TNFAIP6, TNNT2, TRABD2A, UPK1A, WNK2 (PMID 25888808)
- ACYP1, ANLN, ATAD2, AURKA, BUB1B, CCNB2, CCNE2, CDCA8, CDK1, CDKN3, CENPM, CEP152, CEP57, CHEK1, COL1A1, DONSON, FIGNL1, FOXM1, G2E3, GINS1, GPSM2, KIF20A, MAD2L1, MAT2A, MELK, METTL18, MYBL2, MZT1, NCAPG, NDE1, PCLAF, PHTF2, PPIF, PSIP1, PTTG1, RACGAP1, RNASEH2A, SGO2, SLC25A11, SMC4, SPC25, SYTL4, TFF3, TIMELESS, TMX1, TPX2, TRIP13, TTK, TYMS, YWHAE, ZCCHC7, ZNF367, ZWILCH (PMID 19167446)
- ABHD15, ANO1, APOE, BCAP31, BNIP1, CAPN9, CEBPD, CORO1C, CSNK2A2, DHRS3, DOK4, EIF2B4, ERCC3, ESPN, ETNK2, FOXD1, GALNT4, GDPD5, GLRX2, GPR142, IMPDH2, IPO13, KCTD20, MET, MFN2, NECAP2, NEIL2, NPC1, OLFML3, PDCD7, PLPPR2, PLXDC2, PNPLA5, PRKAR2A, MAK16, RELN, RTL10, S1PR3, SCAND2P, SF3B5, SLC1A5, SLC31A1, SLCO2A1, TBC1D7, TFPI2, UST, ZKSCAN2, ZMYM3 (PMID 19371625)
- ASCL1, ASNS, ATF3, ATG5, BAK1, BCL6, BUB3, CASP3, COPS3, CRABP2, E4F1, EP300, EPS15, EZH1, FABP7, FGFR1, FLOT1, GSR, GSTA4, GSTP1, GTF2B, GTF2E2, GTF2H4, IER2, IGF1, IGF2R, IGFBP2, IRF9, LHX2, LITAF, MEF2C, MMD, MSMO1, MTF1, MTOR, NFIX, NPAS2, PDGFB, PLP2, PRRC2A, TCF12, TGFB2, USP4, WARS1 (PMID 12002526)
- MIR100, MIR145, MIR181C, MIR19A, MIR200C, MIR202, MIR203A, MIR20B, MIR29A, MIR29C, MIR302B, MIR302D, MIR342, MIR345, MIR34A, MIR362, MIR375, MIR503, MIR504, MIR507, MIR517A, MIR518B, MIR518C, MIR519B, MIR525, MIR569, MIR570, MIR571, MIR584, MIR601, MIR632, MIR645, MIR92B, MIR96, MIRLET7C (PMID 22016468)
- ABCB9, BAD, CASP10, CASP2, CDK5RAP2, EPHX2, FTCD, GPRIN1, LSM4, LYRM9, NLRP1, NLRP3, NT5M, PLXDC1, PML, PRY, SLC12A4, TUB, VSIG2 (PMID 25436977)
- ABLIM1, APAF1, BCL2L1, BIRC2, BNIP2, CDKN1C, CHRNA4, DFFA, EI24, ENC1, EPHA4, PDCD2, PTPRN2, SARS1, ST13, TNFRSF10B, TNK2, ZMYM2, ZNF135 (PMID 12569576)
- CLDN1, COXFA4L3, CST4, EDRF1, FST, G0S2, GRINA, H2BC6, H4C6, HLA-F, NABP1, NMU, NPC2, PDZK1IP1, RSAD2, TNIP1, WFDC2 (PMID 17257620)
- MIR146B, MIR206, MIR30C1, MIR323A, MIR340, MIR363, MIR494, MIR497, MIR572, MIR574, MIR615, MIR622, MIR638, MIR639, MIR659, MIR663A, RNU11 (PMID 20637737)
- MIR125A, MIR130A, MIR133B, MIR148A, MIR15A, MIR183, MIR218, MIR23B, MIR324, MIR328, MIR491, MIR501, MIR576, MIR652, MIR671, MIR888 (PMID 25605016)
- ACLY, AQP1, AQP3, CDH1, MT-CO1, FGF1, GRN, HSPB1, KRT5, PLOD3, RARA, TPT1, TXN (PMID 20706672)
- CCNA1, CNBP, DYNLL1, EPHA1, HDGF, IGFBP1, IGFBP3, IL7R, MAP2K1, SHB, ZEB1, ZNF148, ZNF91 (PMID 12154049)
- ARID4A, CEACAM1, CGB3, CSF2, CXCL8, DUSP8, GADD45A, MDM2, RELB, SERPINE1, TNFAIP3, TRAF1 (PMID 15280659)
- BOK, HDAC3, JUND, KAT2B, PDCD4, PERP, PLA2G6, RRM2B, SESN1, STK17A, TP53INP1, TSG101 (PMID 15767336)
- BRCA1, BRCA2, CREBBP, ESR1, ESR2, MKI67, RAD51, TFF1 (PMID 15149879)
- AMOTL1, ANXA2, ATG3, DRAM1, GABARAP, MAP1LC3B, MT1X (PMID 23750556)
- BCL2, FAS, GPX1, NDRG1, SEPHS2, SOD2, XIAP (PMID 17261084)
- MICA, MICB, TNFRSF10A, TNFRSF10C, TNFRSF10D, ULBP1, ULBP3 (PMID 22406996)
- ASS1, CD38, ITGA2, PIK3R1, PPP1R2, SMAD7 (PMID 18089832)
- BCHE, CDK8, DDC, GRB10, STK39 (PMID 18586690)
- FDFT1, HMGCR, HMGCS1, LDLR, PCSK9 (PMID 22153697)
- GCK, HNF1A, PDX1, SLC2A2, TFAM (PMID 21163946)
- ACSL4, GPX4, GSS, SLC7A11 (PMID 37419272)
- CD36, CYP27A1, PPARG, SCARB1 (PMID 23041272)
- CDKN1A, FOS, JUN, TP53 (PMID 11889192)
- CERS1, CERS2, CERS4, CERS6 (PMID 20401667)
- CTSD, FOXA2, ICAM1, PTCH1 (PMID 20878097)
- FOXE1, NKX2-1, NOTCH1, PAX8 (PMID 23594881)
- GYPA, HBA1, HBB, HBG2 (PMID 24526417)
- ABCA1, ABCG1, NR1H3 (PMID 16901463)
- ALDH2, OGG1, XRCC1 (PMID 22056336)
- ALDOC, DLD, PGK1 (PMID 15582268)
- BBC3, PIDD1, PMAIP1 (PMID 26341291)
- BCL2L2, SOCS3, TNF (PMID 22748497)
- CLU, MIR137, NGFR (PMID 25505154)
- KLF2, NPPC, THBD (PMID 19815564)
- SULT1E1, UGT1A1, UGT2B7 (PMID 17287390)
- TGM1, TGM3, TGM5 (PMID 16985168)
- ABCB1, ABCC3 (PMID 18634814)
- ACTA2, HDAC9 (PMID 30481203)
- BGLAP, SPP1 (PMID 16267019)
- BIRC5, MYC (PMID 21161674)
- CAT, FOXO3 (PMID 23975182)
- CPT1A, PDK4 (PMID 23209300)
- CYP3A4, GPX2 (PMID 17210444)
- DNMT3B, EZH2 (PMID 26934322)
- ELAVL1, MAT2B (PMID 23814050)
- FIS1, MFN1 (PMID 21224254)
- ITPR1, SRGAP3 (PMID 23137833)
- KLRK1, PRF1 (PMID 20082299)
- LIF, SYP (PMID 18592012)
- MIR122, MIR33A (PMID 24165878)
- PLAT, PLAU (PMID 11236827)
- PTPN11, PTPRE (PMID 26911335)
- RUNX2, SP7 (PMID 17689939)
- TP63, TP73 (PMID 18347188)
- ABCG2 (PMID 17077187)
- ACADM (PMID 26443543)
- AHR (PMID 22762504)
- BAX (PMID 15633232)
- BECN1 (PMID 23680031)
- BMP2 (PMID 17513867)
- CAMP (PMID 24039193)
- CASP8 (PMID 29705353)
- CCND1 (PMID 14750165)
- CDKN1B (PMID 16761963)
- MT-CO3 (PMID 25667456)
- CXCL12 (PMID 28396216)
- CYCS (PMID 24582596)
- CYP1A1 (PMID 11454723)
- CYP4F2 (PMID 21205922)
- DAPK1 (PMID 23800064)
- DDIT3 (PMID 17049495)
- DUSP10 (PMID 17151092)
- EGR1 (PMID 12482581)
- EPHX1 (PMID 11279601)
- ERBB2 (PMID 16488535)
- FASLG (PMID 20717957)
- FBXO32 (PMID 22146233)
- FGF21 (PMID 24184811)
- FTH1 (PMID 23829535)
- FXN (PMID 23418481)
- GADD45G (PMID 23681230)
- GCLC (PMID 11909699)
- GDF15 (PMID 11895857)
- GREB1 (PMID 20846786)
- HMOX1 (PMID 15588712)
- HSPA1B (PMID 17956190)
- KDR (PMID 20696143)
- KL (PMID 24911970)
- KLF4 (PMID 21205742)
- LPIN1 (PMID 27345520)
- MIR143 (PMID 23954321)
- MIR93 (PMID 24894866)
- NAMPT (PMID 24603648)
- NFE2L1 (PMID 25130429)
- NFE2L2 (PMID 20060927)
- NFKB1 (PMID 26969377)
- NFKBIA (PMID 19397895)
- NOS3 (PMID 15740983)
- NOTCH2 (PMID 21184191)
- NQO1 (PMID 12632063)
- NR0B2 (PMID 26044878)
- NR1I2 (PMID 29933105)
- NRF1 (PMID 22105178)
- PGR (PMID 9391166)
- PIAS3 (PMID 25061499)
- PIM1 (PMID 27049278)
- PON1 (PMID 15458977)
- PPARGC1A (PMID 24041027)
- PTEN (PMID 15829497)
- PTGS2 (PMID 11895924)
- SESN2 (PMID 23651738)
- SIRT1 (PMID 20697895)
- SIRT3 (PMID 25522270)
- SLC15A1 (PMID 26394120)
- SLC5A5 (PMID 21738342)
- SOCS1 (PMID 27064016)
- SOD1 (PMID 20083859)
- SOD3 (PMID 28960787)
- SPHK1 (PMID 16624241)
- TGFA (PMID 15120416)
- TNS1 (PMID 15735708)
- ULBP2 (PMID 23445485)
- UTRN (PMID 22028826)
- VDR (PMID 12710998)
- VEGFA (PMID 20021702)
- VEGFB (PMID 24604347)
- ZFP36 (PMID 26537190)

Resveratrol results in decreased expression of mRNA:
- ALG9, ASAH1, C9orf40, CRIP1, CUX1, DEPTOR, ERBB3, FAM107A, H2BC21, H2BC5, HMGN2, IQCK, LEFTY2, LGALS1, LRRC49, MANSC1, MAPK13, NASP, OLFM1, PRMT6, RMI2, RNF144A, RNFT2, SAT1, SETMAR, SIAH1, SLC41A3, SNHG32, SOCS2, SOX17, SPRY1, SPSB3, SQLE, TGFB2, TINF2, TSC22D1, TSPAN12, TXNIP, VAV3, VCPKMT, WWP2, ZNF33B (PMID 19371625)
- ANLN, BUB1, BUB1B, CCNA2, CCNB2, CCNE2, CDC27, CDC6, CDK1, CENPE, CENPF, CKS2, DNA2, EIF4A2, HELLS, HMGB2, KIF11, KIF23, KPNA2, MAD2L1, MCM4, MCM6, MKI67, NDC80, NEK2, PBK, PLK1, POLA1, PRIM1, RAD51AP1, RFC4, RRM2, SMC4, STIL, STK17B, TOP2A, TOPBP1, TSN, TTK, ZWINT (PMID 15767336)
- APAF1, BMP6, BRF1, CALR, CASP3, CDC123, DAXX, DEK, DFFA, ENC1, GAP43, GDF1, GPLD1, GRB2, GSPT1, GTF2B, GTF3A, HDGF, HIF1A, IFRD1, KRAS, MAD2L1BP, MADD, NAIP, NFKB2, NOP56, NRG1, PDE2A, PPARD, RAN, RELA, RIPOR2, TFAM, UGP2, ZBTB16 (PMID 12002526)
- ATF3, CDKN1A, CLDN1, COL5A1, EIF5, ERRFI1, FAM107B, FAM222B, FAM43A, FMNL2, GNB1, H3C4, MAP1B, N4BP1, NINL, PRSS23, RASGRP1, RBMS1, RIOK3, SESN2, SH3BGRL, TCF7, TM6SF1, UACA, XRCC2, YWHAB, ZC2HC1A, ZSWIM6 (PMID 19167446)
- CCL22, CCL3, CCN2, CLCF1, COL18A1, CX3CL1, CXCL2, CXCL6, GAST, IFNB1, IGFBP4, IL13, IL17A, IL17C, IL24, IL3, LTA, MIA, NPPA, PGF, SFTPB, SHH, TRH, WNT10A (PMID 23224687)
- API5, ARID4A, ASNS, BAP1, CDK4, DYRK1A, FOXN3, INSM1, KLK3, MAP1A, MAP4, MAPT, MYO18A, PLCG1, PRDM2, PTPRA, RGS5, RNF4, RPA1, SFRP1, YWHAE, YWHAZ, ZFAND5 (PMID 12569576)
- MIR103A1, MIR103A2, MIR146A, MIR16-1, MIR17, MIR181A2, MIR196A1, MIR205, MIR21, MIR23A, MIR23B, MIR25, MIR26A1, MIR29C, MIR30A, MIR30D, MIR30E, MIR424, MIR629, MIR631, MIR657, MIR92A2 (PMID 20637737)
- AFTPH, ASPH, ATRX, C11orf91, CCDC80, FBXO32, GPC6, KCNH1, LPP, MAP3K14, MIR4435-2HG, NBEA, NTRK3, PMS1, PPM1A, RABGAP1L, SYNE1, TBC1D5, TGFBI, VPS13B (PMID 25888808)
- MIR1, MIR129-2, MIR133A1, MIR152, MIR185, MIR195, MIR198, MIR200C, MIR29B, MIR301B, MIR362, MIR450B, MIR491, MIR518F, MIR590, MIR625, MIR98 (PMID 25605016)
- ARHGAP5, BDKRB2, CHEK1, HSPA1A, LITAF, MSH6, NCOA3, NR3C1, PKN2, PTK2, ROCK1, SMAD2, SMAD4, STAT1 (PMID 18089832)
- AKT3, ARHGDIA, BRCA2, CBL, DDR2, EGFR, IRS2, JAK1, NFAT5, NFE2L2, PIK3CB, TFRC, WASF2 (PMID 25667456)
- CYGB, HAS1, IGF1, IL1A, KL, MC1R, NOS2, PGR, PPARG, PTGER1, SOD3, SRD5A2, TERT (PMID 20706672)
- ALDH1A3, HOMER2, IGF1R, INPP4B, IQGAP2, KLK2, MAF, NKX3-1, PMEPA1, TMPRSS2, UAP1 (PMID 18586690)
- CDX1, EN1, FASN, FN1, FOXA2, HHIP, HOXA1, HSPB1, SELE, TP53I3, WSB1 (PMID 20878097)
- CAP2, CEBPD, CXCR4, GFRA2, HCK, HGF, HNF1B, IGFBP5, MUC1 (PMID 15280659)
- ABCG2, NANOG, POU5F1, SNAI1, SNAI2, SOX2, ZEB1 (PMID 21304978)
- CCNB1, CDK2, GTSE1, H3C12, H3C13, RHOJ (PMID 23137833)
- AXIN2, FGF4, IKBKG, JUN, LEF1 (PMID 21188121)
- CCL2, ICAM1, IFNG, SOD2, VCAM1 (PMID 21371465)
- ENO1, ENO2, ENO3, PDHA1, PGAM1 (PMID 15582268)
- ATG3, CDK6, MRTFB, RAD9B (PMID 23750556)
- CDKN2A, RAC3, RASGRF1, UBE2D3 (PMID 17804521)
- IL1B, IL6, OCLN, PTGS1 (PMID 20816778)
- NOTCH1, NOTCH2, WNT2, WNT5A (PMID 25061499)
- ACTA2, COL1A1, SERPINH1 (PMID 23815229)
- CDH2, NES, VIM (PMID 22692956)
- CXCL10, CXCL8, TNF (PMID 21756928)
- SIRT1, SIRT2, SIRT3 (PMID 21980390)
- AKT2, MAP1LC3A (PMID 26969377)
- AR, NCOA4 (PMID 10606230)
- BAX, MDM2 (PMID 16998810)
- CTSD, TFF1 (PMID 14750165)
- CYP1A1, CYP1B1 (PMID 11279601)
- DNMT3A, DNMT3B (PMID 23593078)
- IHH, SMO (PMID 25190613)
- LIMK1, NFKBIZ (PMID 19397895)
- LPL, MSR1 (PMID 16901463)
- MIR155, MIR34A (PMID 23251493)
- MMP2, SPARC (PMID 16084059)
- MYC, STAT3 (PMID 18592012)
- PLAU, PLAUR (PMID 22199285)
- SLC45A2, TYRP1 (PMID 17460731)
- SMAD3, TGFB1 (PMID 25721869)
- SPHK1, UGCG (PMID 20401667)
- ABCB1 (PMID 19484992)
- ABCC2 (PMID 26394120)
- ADGRE5 (PMID 21738342)
- AKT1 (PMID 24968355)
- ASCL1 (PMID 21184191)
- BCL2 (PMID 15633232)
- BCL2L1 (PMID 20697895)
- BIRC5 (PMID 17261084)
- BST2 (PMID 23840623)
- CCL11 (PMID 22254182)
- CCND1 (PMID 11895924)
- CCR2 (PMID 17499741)
- CHI3L1 (PMID 21029458)
- COL3A1 (PMID 24317052)
- CTNNB1 (PMID 18347188)
- CXCL1 (PMID 22933405)
- CYP17A1 (PMID 24610083)
- CYP19A1 (PMID 16611627)
- CYP21A2 (PMID 24875446)
- DNMT1 (PMID 21801466)
- ECE1 (PMID 21554123)
- EDN1 (PMID 14623829)
- EP300 (PMID 25707573)
- ERBB2 (PMID 25448084)
- ESR1 (PMID 11507064)
- F3 (PMID 11858183)
- FGF2 (PMID 17935668)
- FLT1 (PMID 26933402)
- HES1 (PMID 17868649)
- HK2 (PMID 16979140)
- HMGCR (PMID 23386644)
- HSPA5 (PMID 20717957)
- ID1 (PMID 21554132)
- IL2 (PMID 22673012)
- KDR (PMID 20696143)
- LEP (PMID 21713995)
- LGR5 (PMID 21291235)
- MALAT1 (PMID 24244343)
- MMP9 (PMID 14627504)
- NFE2L3 (PMID 25130429)
- NOS3 (PMID 16775512)
- NOX4 (PMID 20083859)
- NQO1 (PMID 31004704)
- ODC1 (PMID 12663506)
- PAPPA (PMID 24781252)
- PCNA (PMID 25436977)
- CD274 (PMID 31336132)
- PPARA (PMID 24584901)
- PROS1 (PMID 20926118)
- PTEN (PMID 22971900)
- PTGS2 (PMID 10783318)
- PTPRG (PMID 16624241)
- REST (PMID 26307266)
- S100A4 (PMID 26934322)
- SERPINE1 (PMID 23819014)
- SLC10A2 (PMID 24498857)
- SREBF1 (PMID 30776459)
- TNFRSF1A (PMID 24044363)
- VEGFA (PMID 15297429)
- ZBTB7A (PMID 25875864)

Resveratrol results in decreased expression of protein:
- ANXA11, AP3D1, ARHGAP5, BDKRB2, BUB1B, CASP2, CASP8, CCND3, CDC25B, CDC27, CDH1, CHRNB1, CIT, DAG1, DHX38, DSG1, DUSP3, EIF4G2, GIT2, HMOX1, HSPA1A, IRS1, ITGA5, KIF11, KLF11, KPNA2, MAP4, MAPK1, MAPK14, MAPK8, MSH6, MTPN, MYBBP1A, NCOA3, NES, NR3C1, OPA1, PBK, PKP3, PPP2R5A, PRKCI, PTK2, RAF1, RANBP3, RECK, REPS1, ROCK1, RPS3A, SMAD2, SMAD3, SRPK1, STAT1, STMN1, TIMM23, TP53BP2, UHRF1, VASP (PMID 18089832)
- CD44, CDH2, NANOG, POU5F1, SNAI2, VIM, ZEB1 (PMID 22692956)
- HPRT1, HSPB1, PNPO, PRDX6, STIP1, TPT1 (PMID 23724044)
- BCL2L1, BIRC2, BIRC3, CASP3 (PMID 11577002)
- CD36, HSPD1, OLR1, TLR4 (PMID 24170104)
- HES1, NOTCH2, WNT2, WNT5A (PMID 25061499)
- AXIN2, PYGO2, TCF7L2 (PMID 21291235)
- CCNA2, CCNB1, CTNNB1 (PMID 11895924)
- DNMT1, HDAC1, MECP2 (PMID 23593078)
- FLT1, KDR, MKI67 (PMID 17992120)
- IL6, MMP9, XIAP (PMID 16490592)
- ABCB1, ABCC2 (PMID 26394120)
- ACTA2, EP300 (PMID 25707573)
- AGER, MSR1 (PMID 20372816)
- APAF1, BAX (PMID 14749477)
- AR, NCOA4 (PMID 10606230)
- ASCL1, CHGA (PMID 21184191)
- BCL2, NOS2 (PMID 12060119)
- BCL2A1, TRAF2 (PMID 17164350)
- BID, HSPA5 (PMID 20717957)
- CCND1, CDK4 (PMID 11481417)
- CCNE1, CDK1 (PMID 17050787)
- CDK2, ESR1 (PMID 11507064)
- CFL1, EEF2 (PMID 22349766)
- CLCA1, MUC5AC (PMID 26549244)
- COL1A1, S100A4 (PMID 26934322)
- DCT, TYR (PMID 17460731)
- EEF1A2, PECAM1 (PMID 19738051)
- HIF1A, VEGFA (PMID 15297429)
- IHH, PTCH1 (PMID 25190613)
- JUN, MYC (PMID 12663506)
- MMP2, SPARC (PMID 16084059)
- MRE11, NBN (PMID 22644231)
- MSI1, SOX2 (PMID 23651583)
- PAK1, PCNA (PMID 20133117)
- PGR, PSEN2 (PMID 11606380)
- PLAU, PLAUR (PMID 26537190)
- RPS6, RPS6KB1 (PMID 17534123)
- SIRT1, TXNIP (PMID 20195491)
- ABCA1 (PMID 24165878)
- AKT1 (PMID 24299158)
- BCL6 (PMID 17088997)
- BECN1 (PMID 26969377)
- BIRC5 (PMID 15763656)
- BIRC7 (PMID 25550561)
- BSG (PMID 17007354)
- CBX7 (PMID 32621571)
- CCND2 (PMID 18347188)
- CCR2 (PMID 17499741)
- CD209 (PMID 17938187)
- CDK6 (PMID 16761963)
- CFLAR (PMID 20097879)
- CHI3L1 (PMID 21029458)
- CXCR4 (PMID 26959057)
- CYP1B1 (PMID 15182955)
- E2F3 (PMID 23954321)
- EGFR (PMID 24514079)
- EGLN1 (PMID 22245592)
- ERBB2 (PMID 16488535)
- FASN (PMID 25448084)
- FGF2 (PMID 17935668)
- FOXM1 (PMID 39425454)
- H2AX (PMID 23363784)
- ID1 (PMID 21554132)
- IGF1R (PMID 20504360)
- IL1B (PMID 12689943)
- JAK1 (PMID 22254182)
- KLK3 (PMID 15767336)
- KRAS (PMID 25280562)
- LEP (PMID 23536519)
- LIMK1 (PMID 19397895)
- MCL1 (PMID 12902349)
- MDM2 (PMID 19846903)
- MMP7 (PMID 24244343)
- MTA1 (PMID 19810103)
- NFE2L3 (PMID 25130429)
- NFKBIA (PMID 21161674)
- NOS3 (PMID 16775512)
- NOTCH1 (PMID 17868649)
- ODC1 (PMID 17521618)
- PAPPA (PMID 24781252)
- CD274 (PMID 31883986)
- PGAM1 (PMID 15582268)
- PPARG (PMID 25672876)
- PSMB5 (PMID 24627483)
- PTGS2 (PMID 17044934)
- RELA (PMID 19661309)
- REST (PMID 26307266)
- SERPINE1 (PMID 23224687)
- SMAD4 (PMID 25721869)
- SMO (PMID 22397755)
- SNAI1 (PMID 23921149)
- SPHK1 (PMID 22251058)
- SQSTM1 (PMID 24451142)
- STAT3 (PMID 18592012)
- TGFB1 (PMID 23815229)
- TIMP1 (PMID 25128170)
- TNFRSF10C (PMID 22406996)
- XRCC1 (PMID 26046675)
- ZBTB7A (PMID 25875864)

Resveratrol results in increased expression of protein:
- ADAM9, ANXA2, ARAF, ASS1, BCL2L1, BET1, CD38, CRIP1, CTSD, DCX, EIF5A, EPHX1, FGD4, ITGA2, KHDRBS1, LRRFIP1, MMUT, MPRIP, PIK3R1, PLCD1, PPP1R2, RAP2A, RASA2, UBE2L3, UBE4A, VAPA (PMID 18089832)
- MT-CO2, ESRRA, MT-ND1, NDUFS1, NDUFS3, NDUFV1, NDUFV2, SDHA, SDHB, SURF1, UQCRC1, UQCRC2 (PMID 24365713)
- BBC3, BCL2L11, PMAIP1, TNFRSF10A, TNFRSF10B (PMID 17636462)
- CDH1, PDCD4, SMAD7, TGFBR1, TGFBR2 (PMID 20637737)
- BRCA1, CDKN2A, SIRT6, YWHAQ (PMID 25533949)
- ABCA1, ABCG1, PPARG (PMID 20372816)
- ATF6, CASP12, ERN1 (PMID 24264887)
- BAD, BAK1, BID (PMID 16731767)
- CDKN1A, FOS, JUN (PMID 11889192)
- COL3A1, SCX, TNMD (PMID 22936809)
- FAS, NOS1, NOS2 (PMID 19846903)
- GYPA, SLC4A1, TFRC (PMID 24526417)
- KRT20, PPARGC1A, SIRT1 (PMID 16849586)
- NKX2-1, NOTCH1, PAX8 (PMID 23594881)
- SULT1A1, SULT1C2, SULT4A1 (PMID 22096581)
- SULT1E1, UGT1A1, UGT2B7 (PMID 17287390)
- ABCB1, ABCC3 (PMID 18634814)
- ADI1, QPRT (PMID 22349766)
- AHR, CXCL8 (PMID 21756928)
- CCNA2, CCNE1 (PMID 11481417)
- CCNB1, CDK1 (PMID 11577002)
- CD14, CD86 (PMID 15135313)
- CD36, CYP27A1 (PMID 23041272)
- CDKN1B, PTEN (PMID 15829497)
- COL2A1, SOX9 (PMID 19889203)
- ESR2, FADD (PMID 24299158)
- FOXO3, MSRA (PMID 23022493)
- GDF15, TP53 (PMID 11895857)
- GPX1, SOD1 (PMID 20083859)
- KLRK1, PRF1 (PMID 20082299)
- MICA, ULBP2 (PMID 23445485)
- OGG1, XRCC1 (PMID 22056336)
- PLAT, PLAU (PMID 11236827)
- PTPN11, PTPRE (PMID 26911335)
- SLC9A1, SLC9A3 (PMID 21191669)
- TP63, TP73 (PMID 18347188)
- TXN, VEGFA (PMID 16198371)
- ULBP1, ULBP3 (PMID 22406996)
- ABCG2 (PMID 17077187)
- ADIPOQ (PMID 23224687)
- ANXA5 (PMID 12060119)
- ATF3 (PMID 15897233)
- BAX (PMID 12632486)
- BCL2 (PMID 18592012)
- BMP2 (PMID 17513867)
- CAMP (PMID 24039193)
- CASP3 (PMID 19738051)
- CAT (PMID 20806083)
- CAV1 (PMID 19321006)
- CD69 (PMID 17088997)
- CLDN2 (PMID 26310874)
- CPT1A (PMID 25943029)
- CUL5 (PMID 20949323)
- CYP11A1 (PMID 22585829)
- CYP1A1 (PMID 15182955)
- DAPK1 (PMID 23800064)
- DDIT3 (PMID 17049495)
- EGR1 (PMID 12482581)
- ERBB2 (PMID 16488535)
- ETV4 (PMID 25448084)
- EZH2 (PMID 26934322)
- FASLG (PMID 15217905)
- FGF21 (PMID 24184811)
- FOXO1 (PMID 23583951)
- FXN (PMID 23418481)
- GFAP (PMID 22530672)
- GLO1 (PMID 22917016)
- H2AX (PMID 22923501)
- HIF1A (PMID 22245592)
- HMOX1 (PMID 15588712)
- HSP27 (PMID 16759640)
- HSPA5 (PMID 17914584)
- ICAM1 (PMID 22748497)
- IGF2 (PMID 16393696)
- INS (PMID 23536519)
- KL (PMID 24911970)
- KLF2 (PMID 26443543)
- KLF4 (PMID 21205742)
- LPIN1 (PMID 27345520)
- NDUFA13 (PMID 25351437)
- NEFH (PMID 23651583)
- NFE2L1 (PMID 25130429)
- NFE2L2 (PMID 26497626)
- NOS3 (PMID 16775512)
- NQO1 (PMID 19138946)
- NQO2 (PMID 15993843)
- NR1H3 (PMID 16901463)
- PELP1 (PMID 17804729)
- PGR (PMID 11606380)
- PIAS3 (PMID 25061499)
- PIM1 (PMID 27049278)
- PON1 (PMID 21199573)
- PTGS2 (PMID 18446786)
- RELA (PMID 26969377)
- SCARB1 (PMID 24423486)
- SERPINB5 (PMID 23272133)
- SERPINE1 (PMID 23437203)
- SESN2 (PMID 23651738)
- SLC15A1 (PMID 26394120)
- SMN2 (PMID 17962980)
- SOCS1 (PMID 27064016)
- SOCS3 (PMID 26432044)
- SOD2 (PMID 21215799)
- SOD3 (PMID 28960787)
- SQSTM1 (PMID 21778691)
- TNFSF10 (PMID 21179458)
- TPI1 (PMID 23724044)
- TSC2 (PMID 23292070)
- TXNIP (PMID 20195491)
- VDR (PMID 12710998)
- VEGFB (PMID 24604347)
- XBP1 (PMID 32334435)
- XIAP (PMID 12689943)
- ZFP36 (PMID 26537190)

Resveratrol results in decreased activity of protein:
- CYP1A1, CYP1A2, CYP1B1 (PMID 11714871)
- CASP3, CASP8 (PMID 12925042)
- CYP17A1, SULT1E1 (PMID 24610083)
- CYP2C19, CYP3A4 (PMID 12569440)
- CYP2C9, CYP2D6 (PMID 18420780)
- EGF, PDGFB (PMID 16343977)
- EIF4EBP1, RPS6KB1 (PMID 15297429)
- ETV4, TP53 (PMID 22252971)
- MAP2K1, MAPK3 (PMID 15698585)
- MAPK1, MAPK8 (PMID 11408617)
- MYD88, TLR2 (PMID 24617573)
- NFKB1, RELA (PMID 18222423)
- PTGS1, PTGS2 (PMID 15155531)
- AGTRAP (PMID 24454499)
- AKT1 (PMID 23229870)
- ALDH1A1 (PMID 22692956)
- ALOX12 (PMID 17027136)
- AMD1 (PMID 12663506)
- APEX1 (PMID 16373707)
- AR (PMID 20729295)
- CASP9 (PMID 21505870)
- CAT (PMID 12797471)
- CDK2 (PMID 12690110)
- CEL (PMID 16099206)
- CYP19A1 (PMID 16611627)
- CYP2C8 (PMID 30394306)
- DIO2 (PMID 17327447)
- ECE1 (PMID 21554123)
- FOS (PMID 14623829)
- GLI1 (PMID 22397755)
- GSK3B (PMID 19620254)
- HLCS (PMID 26303405)
- HMGCR (PMID 23386644)
- HMOX1 (PMID 20461740)
- IL1B (PMID 15180920)
- MMP2 (PMID 16317118)
- MMP9 (PMID 15688415)
- MTOR (PMID 21321189)
- ODC1 (PMID 17521618)
- PAK1 (PMID 20133117)
- PDE5A (PMID 15769121)
- PFKM (PMID 23454376)
- PGR (PMID 11507064)
- PIK3CG (PMID 17550345)
- PLAU (PMID 25605016)
- PRKCA (PMID 11709203)
- RPS6 (PMID 26189302)
- SIRT1 (PMID 24429678)
- SP1 (PMID 23437203)
- SPHK1 (PMID 22251058)
- STAT3 (PMID 21503893)
- TGFB1 (PMID 23146760)
- TLR4 (PMID 24758933)
- TOP2A (PMID 16536579)
- TYR (PMID 17460731)

Resveratrol results in increased phosphorylation of protein:
- AATF, AFF4, EFTUD2, FOXA1, ITPR3, NCAPH, NKX1-2, PHF14, PLXDC2, RFX2, TLK2, ZC3HAV1 (PMID 25311616)
- ACACA, PRKAA2, STK11 (PMID 18482975)
- ATF1, CHEK2, PRKAA1 (PMID 20080969)
- CDC25C, CDK1, H2AX (PMID 15975956)
- MAPK1, MAPK3, TP53 (PMID 16790523)
- NBN, SMC1A, TRIM28 (PMID 24933654)
- NFKB1, NFKBIA, RELA (PMID 12716675)
- SMAD1, SMAD5, SMAD9 (PMID 21745208)
- AKT1, NOS3 (PMID 17499741)
- ATF2, CREB1 (PMID 18222423)
- ATM, WEE1 (PMID 23522185)
- EEF2, STMN1 (PMID 22349766)
- GSK3A, GSK3B (PMID 14750165)
- HDAC5, MAPK7 (PMID 26443543)
- MAPK8, MAPK9 (PMID 18347188)
- RPS6KB1, RPTOR (PMID 23680031)
- AGT (PMID 20709957)
- CAV1 (PMID 18296501)
- EGFR (PMID 23527233)
- EIF2AK3 (PMID 24264887)
- EIF2S1 (PMID 17914584)
- ESR1 (PMID 15615701)
- FOXO1 (PMID 25065674)
- PAK1 (PMID 23298290)
- PRKAR2A (PMID 25943029)
- PTK2 (PMID 12421874)
- SRC (PMID 17513867)
- STAT3 (PMID 22748497)
- VASP (PMID 17868048)

Resveratrol results in increased activity of protein:
- ATF2, CREB1 (PMID 26446263)
- GPX1, TXNRD1 (PMID 17261084)
- MAP2K1, SRC (PMID 15615701)
- MAPK1, MAPK3 (PMID 18446786)
- ABCG1 (PMID 23770099)
- AHR (PMID 28279696)
- ATM (PMID 22029423)
- BAK1 (PMID 22245142)
- BAX (PMID 22644961)
- CASP3 (PMID 11481417)
- CASP4 (PMID 20717957)
- CASP6 (PMID 18497562)
- CASP7 (PMID 19738051)
- CASP8 (PMID 18276737)
- CASP9 (PMID 11406544)
- CAT (PMID 15930895)
- CDKN1A (PMID 20028382)
- CFTR (PMID 24282612)
- CS (PMID 23536519)
- CYP1A1 (PMID 15182955)
- DAPK1 (PMID 23800064)
- EGFR (PMID 15802018)
- ELK1 (PMID 25645941)
- ESR1 (PMID 10854714)
- ESR2 (PMID 16118406)
- FOXO1 (PMID 23583951)
- FOXO3 (PMID 21209944)
- GSK3B (PMID 17868649)
- GSR (PMID 12797471)
- HSF1 (PMID 34170685)
- JUN (PMID 25149975)
- MAP3K5 (PMID 15217905)
- MME (PMID 16162502)
- NAMPT (PMID 24603648)
- NFE2L2 (PMID 20418481)
- NOS3 (PMID 17278969)
- NQO1 (PMID 20527891)
- NR1I2 (PMID 17210444)
- NR1I3 (PMID 21821919)
- PON1 (PMID 15458977)
- PPARA (PMID 21791144)
- PPARG (PMID 16849586)
- PTEN (PMID 24812624)
- SIRT1 (PMID 15749705)
- SIRT3 (PMID 24178296)
- SOD2 (PMID 23456297)
- SP1 (PMID 17049495)
- TP53 (PMID 20504360)
- UGT1A1 (PMID 20716633)

Resveratrol results in decreased phosphorylation of protein:
- AHSG, AKT1S1, EIF4B, ERC2, TMPO (PMID 25311616)
- CHUK, IKBKB, IKBKG, NFKB1 (PMID 25692777)
- EGFR, ERBB2 (PMID 20729295)
- FOXO1, FOXO4 (PMID 21179458)
- GSK3A, GSK3B (PMID 14750165)
- MAPK1, MAPK3 (PMID 14623829)
- MAPK8, MAPK9 (PMID 23437203)
- RPS6KA1, RPS6KB1 (PMID 16979140)
- ACACB (PMID 22898769)
- AKT1 (PMID 15829497)
- CREB1 (PMID 25605016)
- EIF4EBP1 (PMID 19928762)
- FOXO3 (PMID 18222423)
- IGF1R (PMID 26394120)
- JAK1 (PMID 26911335)
- JAK2 (PMID 23372833)
- MAP2K1 (PMID 16761963)
- MTOR (PMID 21168265)
- NFKBIA (PMID 15588712)
- PTEN (PMID 26530632)
- PTK2 (PMID 12421874)
- RB1 (PMID 11481417)
- RELA (PMID 23251493)
- RPS6 (PMID 19471118)
- SRC (PMID 26138072)
- STAT3 (PMID 18592012)
- SYK (PMID 24832111)

Resveratrol affects the localization of protein:
- BRCA1, TERF1, WRN (PMID 19559722)
- CASP8, FADD, FAS (PMID 12902349)
- FYN, ITGB3, PTK2 (PMID 21467134)
- MAPK1, MAPK3, TP53 (PMID 18446786)
- NFKB1, NFKBIA, RELA (PMID 12716675)
- AIFM1, ENDOG (PMID 16617056)
- STAT5A, STAT5B (PMID 26911335)
- AHR (PMID 22762504)
- BAX (PMID 15827328)
- CDH5 (PMID 14573751)
- CTNNB1 (PMID 22314268)
- CYCS (PMID 11577002)
- DIABLO (PMID 17636462)
- EGFR (PMID 23527233)
- EGR1 (PMID 12690110)
- ESR1 (PMID 17513867)
- FOXO1 (PMID 25065674)
- FOXO3 (PMID 23022493)
- NFE2L2 (PMID 22917016)
- NOS3 (PMID 16759640)
- NQO1 (PMID 19138946)
- PIAS3 (PMID 22096581)
- PTGS2 (PMID 17984113)
- RAC1 (PMID 17194732)
- SIRT1 (PMID 24587049)
- SP1 (PMID 23437203)
- STAT3 (PMID 18592012)
- YARS1 (PMID 25533949)

Resveratrol affects the secretion of protein:
- ADIPOQ, APOE, CALR, CALU, CFD, CLTA, COL1A1, COL1A2, COL3A1, COL6A1, COL6A2, DLD, ECH1, EFEMP1, FABP4, FN1, LAMC1, LDHB, LGALS1, MMP2, NID2, NUCB1, PDIA3, PEBP1, PRDX1, PRDX2, SERPINE1, SERPINF1, SERPINH1, SOD1, TF, VIM (PMID 24802182)

Resveratrol results in decreased expression of:
- CCND1, GLI1, PTCH1, SMO (PMID 22301921)
- FOS, MMP2, MMP9, RELA (PMID 21238464)
- ABCB1, ABCC1, HIF1A (PMID 19828106)
- BCL2, MYC (PMID 16209266)
- CYP1A1, CYP1B1 (PMID 15316568)
- ESR1, MKI67 (PMID 24604232)
- SPHK1, UGCG (PMID 21500096)
- CDKN1A (PMID 15583814)
- CRP (PMID 23298135)
- ERBB2 (PMID 15688416)
- FABP4 (PMID 21852083)
- STAT3 (PMID 23372833)
- TLR4 (PMID 22251620)
- VCAM1 (PMID 24617573)

Resveratrol affects the expression of protein:
- AHCY, DCTN1, DSTN, HSPD1, TALDO1, VCL (PMID 22234583)
- CCNB1, CCND1, CCNE1, CDK1, CDK4 (PMID 12392819)
- CCT2, PDIA3, RPL19 (PMID 23255428)
- HIF1A, VEGFA (PMID 17473185)
- IL6, TNF (PMID 25572586)
- CHEK1 (PMID 18089832)
- CYP1B1 (PMID 15893423)
- MMP9 (PMID 17007354)
- NOTCH1 (PMID 25896424)
- TP53 (PMID 11522280)
- UBA7 (PMID 25649257)

Resveratrol results in decreased secretion of protein:
- CXCL1, CXCL8, IL6 (PMID 22933405)
- IL10, IL13 (PMID 23251493)
- ADM (PMID 22178239)
- APOB (PMID 12612140)
- CCL11 (PMID 22254182)
- CCL2 (PMID 21967610)
- CXCL10 (PMID 21756928)
- EDN1 (PMID 14623829)
- FLT1 (PMID 22197494)
- HEXB (PMID 24832111)
- IGF2 (PMID 16037384)
- MMP13 (PMID 18759268)
- MMP2 (PMID 10733549)
- MMP9 (PMID 18674879)
- TNF (PMID 17938187)
- VEGFA (PMID 17992120)

Resveratrol results in increased expression of:
- CAT, GCH1, GPX1, SOD1, SOD2, SOD3 (PMID 20610621)
- CASP3, CASP7 (PMID 23495037)
- CCNA2, CDK2 (PMID 15583814)
- PPARGC1A, SIRT1 (PMID 21224254)
- BAX (PMID 21743969)
- CTSD (PMID 10402233)
- SOX9 (PMID 24841706)
- TP53 (PMID 16209266)

Resveratrol results in decreased expression of protein modified form:
- NFKBIA, RELA, STAT1 (PMID 19397895)
- AKT1 (PMID 22234583)
- APP (PMID 20080969)
- BRAF (PMID 25280562)
- CASP3 (PMID 21505870)
- EIF4EBP1 (PMID 23314035)
- GSK3B (PMID 20133117)
- H2AX (PMID 26459286)
- MTOR (PMID 17825886)
- RPS6KB1 (PMID 21224254)
- STAT3 (PMID 23681230)
- STAT6 (PMID 22254182)
- VASP (PMID 25550561)

Resveratrol results in increased cleavage of protein:
- CASP8, CASP9 (PMID 18347188)
- ANXA3 (PMID 23088850)
- BID (PMID 16617056)
- CASP3 (PMID 12689943)
- CASP4 (PMID 24264887)
- CASP7 (PMID 23152798)
- FASLG (PMID 22644961)
- LMNA (PMID 16518869)
- LMNB1 (PMID 17007014)
- PARP1 (PMID 12690110)
- PLCG1 (PMID 11577002)
- SPTAN1 (PMID 20484155)

Resveratrol results in increased expression of protein modified form:
- JUN, RELA (PMID 26307266)
- MAPK1, MAPK3 (PMID 18446786)
- SREBF1, SREBF2 (PMID 22153697)
- CASP3 (PMID 22029423)
- GSK3B (PMID 21505870)
- H2AX (PMID 23681230)
- KDR (PMID 22314268)
- PARP1 (PMID 9680369)
- STK11 (PMID 23680031)
- TP53 (PMID 26341291)

Resveratrol analog results in decreased expression of mRNA:
- CCND1, ESR1, MYC (PMID 26970359)
- CXCL8, TNF, TNFRSF1A (PMID 24044363)
- CYP17A1 (PMID 24610083)
- IL4 (PMID 24832111)
- NQO1 (PMID 22021338)
- SOD2 (PMID 24398169)

Resveratrol binds to protein:
- AKT1, NQO2 (PMID 24968355)
- MTNR1A, MTNR1B (PMID 20399199)
- EGFR (PMID 20729295)
- ESR1 (PMID 11014220)
- ESR2 (PMID 11507064)
- ITGB3 (PMID 16790523)
- SLC2A1 (PMID 23615963)

Resveratrol affects the expression of mRNA:
- FOXA3, MTOR, PIK3R3 (PMID 18586690)
- BAX (PMID 16624241)
- CTSD (PMID 16393696)
- IGF2 (PMID 16037384)
- NOTCH1 (PMID 25896424)
- UBA7 (PMID 25649257)
- ZEB2 (PMID 26934322)

Resveratrol results in increased degradation of protein:
- CTNNB1 (PMID 26040106)
- EGFR (PMID 23527233)
- ESR1 (PMID 14750165)
- HIF1A (PMID 15297429)
- MCL1 (PMID 22245142)
- PARP1 (PMID 20028382)
- PLCG1 (PMID 11577002)
- SNCA (PMID 21778691)
- SQSTM1 (PMID 24145604)

Resveratrol analog results in decreased expression of protein:
- CCND1, ESR1, MYC (PMID 26970359)
- BCL2, RELA (PMID 25776512)
- IL4, TNF (PMID 24832111)
- NQO1 (PMID 22021338)

Resveratrol results in decreased susceptibility to protein:
- IGF1, INS (PMID 15297429)
- C5 (PMID 19284563)
- IL13 (PMID 22254182)
- IL1B (PMID 12689943)
- TGFB1 (PMID 23992306)
- TNF (PMID 10843709)
- VEGFA (PMID 16580641)

Resveratrol results in decreased acetylation of protein:
- RELA, STAT3 (PMID 23681230)
- CYP11A1 (PMID 22585829)
- EIF5A (PMID 22349766)
- PPARGC1A (PMID 34216621)
- SDHA (PMID 24178296)
- SP1 (PMID 25875864)
- STK11 (PMID 25849131)

Resveratrol results in increased localization of protein:
- BID, FADD, TNFRSF10A, TNFRSF10B (PMID 19561642)
- AHR, ARNT (PMID 21756928)
- BAX (PMID 19423619)

Resveratrol results in increased secretion of protein:
- IL1B, TNF (PMID 15135313)
- MMP2, MMP9 (PMID 22314268)
- AIFM1 (PMID 22245142)
- CTSD (PMID 16393696)
- CXCL8 (PMID 21756928)

Resveratrol analog results in increased expression of mRNA:
- PPARA, PPARD, PPARG (PMID 24759758)
- FAS, FASLG (PMID 24044363)
- CYP19A1 (PMID 24610083)
- ESR2 (PMID 26970359)

Resveratrol analog results in decreased activity of protein:
- CYP17A1, SULT1E1 (PMID 24610083)
- CAT (PMID 25776512)
- CYP19A1 (PMID 27159630)
- NQO2 (PMID 23953689)
- SOD2 (PMID 24398169)

Resveratrol metabolite results in increased expression of mRNA:
- CCNA2, CCND1, CTSD, FOS, PGR, TFF1 (PMID 19496085)

Resveratrol analog results in increased expression of protein:
- BAX, CASP3, CDKN1A, TP53 (PMID 25776512)
- ESR2 (PMID 26970359)

Resveratrol metabolite results in decreased activity of protein:
- CYP19A1, PTGS1, PTGS2 (PMID 20527891)
- CYP1A1 (PMID 11597580)
- SPHK1 (PMID 22251058)

Resveratrol affects the activity of protein:
- AHR (PMID 11597580)
- IDO1 (PMID 16154495)
- SIRT1 (PMID 24064760)
- STAT3 (PMID 25063218)

Resveratrol affects the phosphorylation of protein:
- AKT1 (PMID 24001813)
- CDK12 (PMID 25311616)
- NOS3 (PMID 25198200)
- SRC (PMID 22634503)

Resveratrol analog results in decreased phosphorylation of protein:
- JUN, MAPK1, MAPK3, PRKD1 (PMID 24832111)

Resveratrol results in increased acetylation of protein:
- ATM, KAT5 (PMID 25533949)
- PPARGC1A (PMID 22898769)

Resveratrol analog results in increased activity of protein:
- CASP9, GSR (PMID 24398169)
- CASP3 (PMID 18776917)

Resveratrol metabolite results in increased expression of protein:
- GDF15, TP53 (PMID 11895857)
- CDKN1A (PMID 24089405)

Resveratrol results in decreased stability of mRNA:
- CXCL8, NOS2, TNF (PMID 25352548)

Resveratrol results in decreased expression of mRNA alternative form:
- ABCG2 (PMID 20804740)
